Data on one enzyme class from the literature (BRENDA) (part 3 of 9)
Variants in Rattus norvegicus: T172A (site-directed mutagenesis) [Crute 1998, Stein 2000]; D157A (site-directed mutagenesis) [Stein 2000]; T172D (site-directed mutagenesis) [Stein 2000]; S485A (site-directed mutagenesis, non-phosphorylatable mutant) [Woods 2003]; S485D (site-directed mutagenesis) [Woods 2003]; T172E (site-directed mutagenesis) [Woods 2003]; T258A (site-directed mutagenesis, non-phosphorylatable mutant) [Woods 2003]; T258D (site-directed mutagenesis) [Woods 2003]; lipolysis is reduced in mutant with expression of a dominant-negative AMPK of in a null-mutant [Daval 2005]; AMPK deficiency leads to ATP depletion in hepatocytes [Mukhtar 2008]; D157A (AMPKalpha2 mutant, expression of a dominant-negative AMPK alpha results in a decreased ATP level and significantly compromised survival in hypoxia) [Borger 2008]; downregulation of AMPK by microinjection of AMPK-RNAi in ventromedial hypothalamus results in suppressed glucagon and reduction of AMPKalpha-2 isozyme, but not of AMPKalpha-1 isozyme [McCrimmon 2008]; defective AMPK signaling reduces the rate of substrate cycling between de novo lipogenesis and lipid oxidation, leading to suppressed thermogenesis, which accelerates body fat recovery and furthermore sensitizes skeletal muscle to dietary fat-induced impairments in PI3K/AMPK signaling, overview [Summermatter 2008]; construction of AMPK deficient fa/fa rats as a model for the metabolic syndrome, phenotype, overview. Activating mutations in AMPK can cause heart disease, detailed overview [Hardie 2008]; Y267A (the mutation almost completely abrogates the beta1gamma1 interaction in comparison to wild type enzyme) [Iseli 2008]; Y267F (the mutation affects the beta1gamma1 interaction in comparison to wild type enzyme) [Iseli 2008]; Y267H (the mutation affects the beta1gamma1 interaction in comparison to wild type enzyme) [Iseli 2008]; Y267S (the mutation affects the beta1gamma1 interaction in comparison to wild type enzyme) [Iseli 2008]; overexpression of constitutively active AMPK leads to activation of PKC-zeta and promotes Na,K-ATPase endocytosis, downregulation of AMPK via adenoviral delivery of dominant-negative AMPK-alpha prevents CO2-induced Na,K-ATPase endocytosis [Vadasz 2008]; H150R (constitutively active AMPKgamma1 mutant, stimulates the concentration-dependent increase of substrate phosphorylation) [Meares 2010]; K45R (dominant negative AMPKalpha2 mutant, results in a concentration-dependent inhibition in the phosphorylation of the AMPK substrate, inhibits endogenous AMPK activation. Inhibition of AMPK attenuates recovery of aconitase activity and promotes caspase-3 activation during recovery) [Meares 2010]
Variants in Rattus norvegicus: D329K (catalytic kinase domain/autoinhibitory domain mutant, shows enhanced specific activity) [Chen 2009]; F300E (catalytic kinase domain/autoinhibitory domain mutant, shows enhanced specific activity) [Chen 2009]; I327D (catalytic kinase domain/autoinhibitory domain mutant, shows enhanced specific activity) [Chen 2009]; L326D (catalytic kinase domain/autoinhibitory domain mutant, shows enhanced specific activity) [Chen 2009]; N330A (catalytic kinase domain/autoinhibitory domain mutant, shows little or no effect on specific activity) [Chen 2009]; R263A (catalytic kinase domain/autoinhibitory domain mutant, shows little or no effect on specific activity) [Chen 2009]; V296D (catalytic kinase domain/autoinhibitory domain mutant, shows enhanced specific activity) [Chen 2009]
Subunits in Rattus norvegicus: dimer (2 * 105000, SDS-PAGE) [Ferrer 1984]; x * 56000, SDS-PAGE [Harwood 1984]; x * 58000, SDS-PAGE [Beg 1979]; heterotrimer (1 * 63000 + 1 * 38000 + 1 * 35000, 3 subunits alpha, beta and gamma, SDS-PAGE) [Hawley 1996]; heterotrimer (1 * 63000 * ? + 1 * 38000 + 1 * 36000, alpha, beta, gamma, SDS-PAGE) [Woods 1996]; heterotrimer [Crute 1998, Muoio 1999, Stein 2000, Musi 2001, Gao 2019, Moral-Sanz 2016, Hermann 2018]; heterotrimer (1 * 63000 + 1 * 40000 + ?, alpha and beta subunit, SDS-PAGE) [Woods 2003]; heterotrimeric serine/threonine kinase consists of a catalytic alpha-subunit and 2 regulatory subunits beta and gamma, each subunit exists as multiple isoforms, alpha1, alpha2, beta1, beta2, gamma1, gamma2 and gamma3, giving 12 different possible combinantions of holoenzyme with different tissue distribution and subcellular localization [Woods 2003]; x * 180000, SDS-PAGE [Crawford 2005]; several isoforms for each of the three AMPK subunits, including alpha1, alpha2, beta1, beta2, gamma1, gamma2, and gamma3, AMPKalpha subunit possesses a highly conserved, N-terminal catalytic domain that contains the activating phosphorylation site Thr172, an autoinhibitory domain, and a C-terminus that contains the domains required for binding with the beta and gamma subunits, subunit structures, overview [Witczak 2008]; trimer (in rat skeletal muscle, the alpha2beta2gamma1 complexes constitute the majority of AMPK heterotrimers) [Witczak 2008]; trimer (AMPK exists as heterotrimeric complexes comprising catalytic alpha subunits and regulatory beta and gamma subunits, with multiple genes encoding each subunit in mammals, alpha1, alpha2, beta1, beta2, gamma1, gamma2, gamma3) [Hardie 2008]; trimer (a heterotrimeric enzyme with a catalytic alpha subunit, and regulatory beta and gamma subunits, of which exists different variants) [Ronnett 2008]; trimer (heterotrimer, complex structure determination and analysis by mass spectrometry, dynamic light and small-angle X-ray scattering and transmission electrom microscopy, modeling, overview) [Riek 2008]; AMPK consists of a catalytic alpha subunit and two non-catalytic subunits,beta and gamma, each with multiple isoforms that form active 1:1:1 heterotrimers, beta1-Thr263 and beta1-Tyr267 are required for beta1gamma1 subunit association [Iseli 2008]; heterotrimer (wild-type) [Chen 2009]; heterotrimer (AMPK is heterotrimer with alphabetagamma structure) [Mobbs 2015]; the beta-subunit exists in two isoforms (beta1 and beta2) and contains a carbohydrate-binding module (CBM). The two CBM isoforms (beta1- and beta2-CBM) are near identical in sequence and structure, determination of the NMR solution structure, structure analysis [Mobbs 2015]
Molecular weight in Rattus norvegicus: 105000 Da (2 * 105000, SDS-PAGE) [Ferrer 1984]; 205000 Da (gel filtration) [Ferrer 1984]; 56000 Da (x * 56000, SDS-PAGE) [Harwood 1984]; 110000-125000 Da (low-MW kinase, gel filtration) [Beg 1987]; 560000-600000 Da (high-MW kinase, gel filtration) [Beg 1987]; 58000 Da (x * 58000, SDS-PAGE) [Beg 1979]; 380000 Da (rat, gel filtration) [Beg 1979]; 35000 Da (1 * 63000 + 1 * 38000 + 1 * 35000, 3 subunits alpha, beta and gamma, SDS-PAGE) [Hawley 1996]; 38000 Da (1 * 63000 + 1 * 38000 + 1 * 35000, 3 subunits alpha, beta and gamma, SDS-PAGE) [Hawley 1996]; 63000 Da (1 * 63000 + 1 * 38000 + 1 * 35000, 3 subunits alpha, beta and gamma, SDS-PAGE) [Hawley 1996]; 190000 Da [Hawley 1996]; 30000 Da (beta-subunit, predicted protein sequence) [Woods 1996]; 36000 Da (1 * 63000 * ? + 1 * 38000 + 1 * 36000, alpha, beta, gamma, SDS-PAGE) [Woods 1996]; 38000 Da (1 * 63000 * ? + 1 * 38000 + 1 * 36000, alpha, beta, gamma, SDS-PAGE) [Woods 1996]; 63000 Da (1 * 63000 * ? + 1 * 38000 + 1 * 36000, alpha, beta, gamma, SDS-PAGE) [Woods 1996]; 40000 Da (1 * 63000 + 1 * 40000 + ?, alpha and beta subunit, SDS-PAGE) [Woods 2003]; 63000 Da (1 * 63000 + 1 * 40000 + ?, alpha and beta subunit, SDS-PAGE) [Woods 2003]; 180000 Da (x * 180000, SDS-PAGE) [Crawford 2005]
pH optimum in Rattus norvegicus: 6.5 (low-MW kinase) [Beg 1987]; pI: 5.6 [Beg 1979]; 7.4 (assay at) [Daval 2005, Robertson 2008]; 7.5 (assay at) [Iseli 2008]
pH range in Rattus norvegicus: 5.5-7 (about half-maximal activity at pH 5.5 and 7.0, low-MW kinase) [Beg 1987]
Temperature optimum in Rattus norvegicus: 37 °C (assay at) [Ingebritsen 1981, Beg 1979, Beg 1984a, Robertson 2008]; 30 °C (assay at) [Weekes 1994, Crawford 2005, Iseli 2008]
Thermal stability in Rattus norvegicus: 37 °C (2 h, inactivation, MgATP2- in a low, not high salt buffer restores activity, not cAMP or in phosphate buffer) [Ingebritsen 1978]
Stability in Rattus norvegicus: highly labile enzyme [Beg 1982, Beg 1987]; about 10% decrease of activity after each freeze-thawing [Ferrer 1984]; very stable at either 4°C or -20°C when in microsomes [Ferrer 1984]; protease inhibitors stabilizes enzyme [Beg 1987]
Storage in Rattus norvegicus: -20°C, in 0.05 M Tris-HCl, pH 7.5, 0.05 M NaF, 0.005 M diphosphate, 1 mM EDTA, 1 mM EGTA and 1 mM DTT, 0.1 mM PMSF, soybean trypsin inhibitor, benzamidine, Brij-35, 50% w/v glycerol, stable for at least 2 months [Carling 1991]; -80°C, partially purified preparation, stable to freezing [Ingebritsen 1978]; -80°C, in 0.05 M Tris-HCl buffer, pH 7.4, 0.05 M NaF, 0.003 M EDTA, 0.002 M EGTA, 0.005 M DTT, 0.5 mM PMSF, 10% v/v glycerol, remains stable for at least 3 months [Ferrer 1984]; 4°C, unstable when solubilized, loses 90% activity within 3 days [Ferrer 1984]; -196°C, stored in liquid nitrogen, stable for several months [Harwood 1984]; -20°C, can be stored in buffer containing 50% glycerol for up to a month [Hawley 1996]; -80°C, glycerol [Chen 2009]
Crystal structure in Rattus norvegicus: crystal structure of AMPK beta1 subunit-carbohydrate-binding module in complex with the cyclic sugar beta-cyclodextrin shows that the domain consists of a beta-hairpin loop extending from a beta-sandwich containing two anti-parallel beta-sheets. The sugar ring is held in position by the beta-hairpin loop, which protrudes the ring with Leu-146 at its centre. Within the sugarbinding pocket an extensive network of hydrophobic stacking interactions, mediated by Trp100 and Trp133, and carbohydrate-protein hydrogen bonds are formed with five of the seven glucose units. Although Leu-146 is prominent in the beta7-beta8 hairpin and interacts extensively with beta-cyclodextrin, it is not essential for glycogen binding [Oakhill 2009]; purified subunit beta1 carbohydrate-binding module CBD in complex with glucosyl-beta-cyclodextrin, sitting-drop vapour-diffusion method, mixing of 0.001 ml of 13 mg/ml protein in 20 mM HEPES, pH 7.0, and 6 mM gBCD, with 0.001 ml of reservoir solution containing 0.2 M lithium sulfate, 25% w/v PEG 8000, and 0.1 M sodium acetate, pH 4.5, X-ray diffraction structure determination and analysis at 1.72 A resolution, molecular replacement [Mobbs 2015]; purified subunit beta2 carbohydrate-binding module, sitting-drop vapour-diffusion method, mixing of 0.001 ml of 13 mg/ml protein in 20 mM HEPES, pH 7.0, with or without 6 mM glucosyl-beta-cyclodextrin, with 0.001 ml of reservoir solution, which contains for the unliganded enzyme 0.17 M ammonium sulfate, 15% v/v glycerol and 25.5% w/v PEG 4000, or contains 0.2 M lithium chloride, 20% w/v PEG 6000 and 0.1 M sodium HEPES, pH 7.0 for the complex with gBCD, X-ray diffraction structure determination and analysis at 1.6-2.0 A reolution, molecular replacement [Mobbs 2015]
Cloning in Rattus norvegicus: cDNA identified with porcine cDNA [Stapleton 1996]; sequence analysis of cDNA clones encoding the subunits [Woods 1996]; transfections of COS7 cells [Crute 1998]; transfection of CCL13 cells [Woods 2003]; expression of a dominant-negative mutant or of a constitutively active mutant of AMPK in adipocytes via adenovirus transfection [Daval 2005]; expression of wild-type and mutant AMPKalpha2 in human BJ fibroblast cells and in 786-0 renal carcinoma cells [Borger 2008]; expression of short hairpin RNA for GFP-tagged AMPHalpha subunit in rat ventromedial hypothalamus via injection of the adeno-associated viral vector [McCrimmon 2008]; quantitative AMPK expression analysis in different tissues with or without glucocorticosteroid treatment, overview [Christ-Crain 2008]; alpha, beta and subunit encoding genes, phylogenetic trees [Hardie 2008]; expression of alpha1 subunit alone or in combination with other subunits in Escherichia coli [Riek 2008]; expression of alpha2 subunit alone or in combination with other subunits in Escherichia coli [Riek 2008]; expression of beta1 subunit alone or in combination with other subunits in Escherichia coli [Riek 2008]; expression of beta2 subunit alone or in combination with other subunits in Escherichia coli [Riek 2008]; expression of gamma1 subunit alone or in combination with other subunits in Escherichia coli [Riek 2008]; expression of GST-tagged wild-type AMPK beta1-alpha1 subunits fusion protein in COS-7 cells, and expression of beta1 residue 367 mutants in fusion to gamma1 subunit in COS-7 cells [Iseli 2008]; overexpression of HA-tagged AMPK in ATII cells [Vadasz 2008]; adenoviral expression of wild-type, dominant negative or constitutively active AMPK mutants. Transduction of INS832/13 cells [Meares 2010]; kinase domain and catalytic kinase domain/autoinhibitory domain fragments of AMPK alpha-subunit. AMPK holoenzyme expressed in a tricistronic vector [Chen 2009]; gene Prkab1, recombinant expression of GST-tagged subunit beta1 in Escherichia coli strain BL21(DE3) [Mobbs 2015]; gene Prkab2, recombinant expression of GST-tagged subunit beta2 in Escherichia coli strain BL21(DE3) [Mobbs 2015]; expressed in Sf9 insect cells and Escherichia coli strain BL21 (DE3) [Gao 2019]; expressed in HEK-293 cells [Moral-Sanz 2016]
Purification in Rattus norvegicus: partial [Carling 1991, Ingebritsen 1978, Beg 1979, Weekes 1994, Beg 1984a, Hawley 1996, Woods 1996]; catalytic subunit alpha [Stapleton 1996]; low-MW kinase [Beg 1987]; wild-type and mutant enzymes, expressed in bacteria [Woods 2003]; isozymes alpha1 and alpha2 from liver homogenates by subcellular fractionation and immunoprecipitation [Crawford 2005]; recombinant untagged protein by automated multidimensional purification including adsorption chromatography and gel filtration, overview [Riek 2008]; recombinant GST-tagged isozyme AMPK beta1-alpha1 subunits fusion protein from COS-7 cells by glutathione affinity exchange chromatography [Iseli 2008]; kinase domain and catalytic kinase domain/autoinhibitory domain fragments of AMPK alpha-subunit [Chen 2009]; recombinant GST-tagged subunit beta1 from Escherichia coli strain BL21(DE3) by glutathione affinity chromatography, gel filtration, anion exchange chromatography, and ultrafiltration [Mobbs 2015]
Application in Rattus norvegicus: pharmacology (selective AMPK activators are potential therapeutics in type 2 diabetes) [Mukhtar 2008]; drug development (AMPK is a highly attractive target for the prevention and treatment of type 2 diabetes and other disorders of the metabolic syndrome, and to curb the prevalence and costs of type 2 diabetes) [Hegarty 2009]; drug development (AMPK is regarded as one of the most promising targets for new drugs to treat the growing incidence of metabolic diseases such as obesity and type 2 diabetes and cardiovascular disease) [Oakhill 2009]; drug development (AMPK represents an attractive therapeutic target for vascular disease treatment) [Li 2010]

Enzyme: EC 2.7.11.31: [hydroxymethylglutaryl-CoA reductase (NADPH)] kinase.
Names used in Rattus norvegicus: AMP-activated protein kinase [Samari 2005, Daval 2005, Mukhtar 2008, Borger 2008, Garcia-Villafranca 2008, Kim 2008, Gybina 2008, Witczak 2008, McCrimmon 2008, Robertson 2008, Summermatter 2008, Hardie 2008, Ronnett 2008, Riek 2008, Iseli 2008, Vadasz 2008, Hegarty 2009, Oakhill 2009, McBride 2009, Zou 2008, Li 2010, Kelly 2009, Chan 2008, Meares 2010, Bendayan 2009]; AMP-activated protein kinase [Kola 2008, Chen 2009, Spasic 2009, Mobbs 2015, Gao 2019, Moral-Sanz 2016, Hermann 2018]; AMPK [Samari 2005, Crawford 2005, Daval 2005, Mukhtar 2008, Borger 2008, Garcia-Villafranca 2008, Kim 2008, Gybina 2008, Witczak 2008, McCrimmon 2008, Robertson 2008, Christ-Crain 2008, Summermatter 2008, Hardie 2008, Ronnett 2008, Riek 2008, Iseli 2008, Vadasz 2008, Hegarty 2009, Oakhill 2009, McBride 2009, Zou 2008, Li 2010, Kelly 2009, Chan 2008]; AMPK [Meares 2010, Bendayan 2009, Kola 2008, Chen 2009, Spasic 2009, Mobbs 2015, Gao 2019, Moral-Sanz 2016, Hermann 2018]; AMP-activated protein kinase alpha [Crawford 2005]; adenosine monophosphateactivated protein kinase [Christ-Crain 2008]; AMPK is a member of the serine/threonin protein kinases, as well as of a metabolite-sensing kinase family [Ronnett 2008]; PRKAA1 [Chen 2009]; AMPKbeta-1 [Mobbs 2015]; AMPKbeta-2 [Mobbs 2015]; AMPKalpha1beta1gamma1 (isoform) [Gao 2019]; AMPKalpha (isoform) [Hermann 2018]

References:
[Ingebritsen 1981] Ingebritsen, T.S.; Parker, R.A.; Gibson, D.M. Regulation of liver hydroxymethylglutaryl-CoA reductase by a bicyclic phosphorylation system (1981), J. Biol. Chem., 256, 1138-1144.
[Carling 1991] Carling, D.; Clarke, P.R.; Hardie, D.G. Adenosine monophosphate-activated protein kinase: hydroxymethylglutaryl-CoA reductase kinase (1991), Methods Enzymol., 200, 362-371.
[Stapleton 1996] Stapleton, D.; Mitchelhill, K.I.; Gao, G.; Widmer, J.; Michell, B.J.; Teh, T.; House, C.M.; Fernandez, C.S.; Cox, T.; Witters, L.A.; Kemp, B.E. Mammalian AMP-activated protein kinase subfamily (1996), J. Biol. Chem., 271, 611-614.
[Ingebritsen 1978] Ingebritsen, T.S.; Lee, H.S.; Parker, R.A.; Gibson, D.M. Reversible modulation of the activities of both liver microsomal hydroxymethylglutaryl coenzyme A reductase and its inactivating enzyme. Evidence for regulation by phosphorylation-dephosphorylation (1978), Biochem. Biophys. Res. Commun., 81, 1268-1277.
[Beg 1982] Beg, Z.H.; Stonik, J.A. Reversible inactivation of 3-hydroxy-3-methylglutaryl coenzyme A reductase: reductase kinase and mevalonate kinase are separate enzymes (1982), Biochem. Biophys. Res. Commun., 108, 559-566.
[Ferrer 1984] Ferrer, A.; Hegardt, F.G. Phosphorylation of 3-hydroxy-3-methylglutaryl coenzyme A reductase by microsomal 3-hydroxy-3-methylglutaryl coenzyme A reductase kinase (1984), Arch. Biochem. Biophys., 230, 227-237.
[Harwood 1984] Harwood, H.J.; Brandt, K.G.; Rodwell, V.W. Allosteric activation of rat liver cytosolic 3-hydroxy-3-methylglutaryl coenzyme A reductase kinase by nucleoside diphosphates (1984), J. Biol. Chem., 259, 2810-2815.
[Beg 1987] Beg, Z.H.; Stonik, J.A.; Brewer, H.B. Phosphorylation and modulation of the enzymic activity of native and protease-cleaved purified hepatic 3-hydroxy-3-methylglutaryl-coenzyme A reductase by a calcium/calmodulin-dependent protein kinase (1987), J. Biol. Chem., 262, 13228-13240.
[Beg 1979] Beg, Z.H.; Stonik, J.A.; Brewer, B. Characterization and regulation of reductase kinase, a protein kinase that modulates the enzymic activity of 3-hydroxy-3-methylglutaryl-coenzyme A reductase (1979), Proc. Natl. Acad. Sci. USA, 76, 4375-4379.
[Weekes 1994] Weekes, J.; Hawley, S.A.; Corton, J.; Shugar, D.; Hardie, D.G. Activation of rat liver AMP-activated protein kinase by kinase kinase in a purified, reconstituted system. Effects of AMP and AMP analogues (1994), Eur. J. Biochem., 219, 751-757.
[Beg 1984a] Beg, Z.H.; Stonik, J.A.; Brewer, B. In vivo modulation of rat liver 3-hydroxy-3-methylglutaryl-coenzyme A reductase, reductase kinase, and reductase kinase kinase by mevalonolactone (1984), Proc. Natl. Acad. Sci. USA, 81, 7293-7297.
[Hawley 1996] Hawley, S.A.; Davison, M.; Woods, A.; Davies, S.P.; Beri, R.K.; Carling, D.; Hardie, D.G. Characterization of the AMP-activated protein kinase kinase from rat liver and identification of threonine 172 as the major site at which it phosphorylates AMP-activated protein kinase (1996), J. Biol. Chem., 271, 27879-27887.
[Woods 1996] Woods, A.; Cheung, P.C.; Smith, F.C.; Davison, M.D.; Scott, J.; Beri, R.K.; Carling, D. Characterization of AMP-activated protein kinase beta and gamma subunits. Assembly of the heterotrimeric complex in vitro (1996), J. Biol. Chem., 271, 10282-10290.
[Crute 1998] Crute, B.E.; Seefeld, K.; Gamble, J.; Kemp, B.E.; Witters, L.A. Functional domains of the a1 catalytic subunit of the AMP-activated protein kinase (1998), J. Biol. Chem., 273, 35347-35354.
[Muoio 1999] Muoio, D.M.; Seefeld, K.; Witters, L.A.; Coleman, R.A. AMP-activated kinase reciprocally regulates triacylglycerol synthesis and fatty acid oxidation in liver and muscle: evidence that sn-glycerol-3-phosphate acyltransferase is a novel target (1999), Biochem. J., 338, 783-791.
[Stein 2000] Stein, S.C.; Woods, A.; Jones, N.A.; Davison, M.D.; Carling, D. The regulation of AMP-activated protein kinase by phosphorylation (2000), Biochem. J., 345, 437-443.
[Musi 2001] Musi, N.; Hayashi, T.; Fujii, N.; Hirshman, M.F.; Witters, L.A.; Goodyear, L.J. AMP-activated protein kinase activity and glucose uptake in rat skeletal muscle (2001), Am. J. Physiol., 280, E677-684.
[Woods 2003] Woods, A.; Vertommen, D.; Neumann, D.; Tuerk, R.; Bayliss, J.; Schlattner, U.; Wallimann, T.; Carling, D.; Rider, M.H. Identification of phosphorylation sites in AMP-activated protein kinase (AMPK) for upstream AMPK kinases and study of their roles by site-directed mutagenesis (2003), J. Biol. Chem., 278, 28434-28442.
[Samari 2005] Samari, H.R.; Moeller, M.T.N.; Holden, L.; Asmyhr, T.; Seglen, P.O. Stimulation of hepatocytic AMP-activated protein kinase by okadaic acid and other autophygy-suppressive toxins (2005), Biochem. J., 386, 237-244.
[Crawford 2005] Crawford, R.M.; Treharne, K.J.; Best, O.G.; Muimo, R.; Riemen, C.E.; Mehta, A A novel physical and functional association between nucleoside diphosphate kinase A and AMP-activated protein kinase alpha1 in liver and lung (2005), Biochem. J., 392, 201-209.
[Daval 2005] Daval, M.; Diot-Dupuy F.; Bazin, R.; Hainault, I.; Viollet, B.; Vaulont, S.; Hajduch, E.; Ferr้, P.; Foufelle, F. Anti-lipolytic action of AMP-activated protein kinase in rodent adipocytes (2005), J. Biol. Chem., 280, 25250-25257.
[Mukhtar 2008] Mukhtar, M.H.; Payne, V.A.; Arden, C.; Harbottle, A.; Khan, S.; Lange, A.J.; Agius, L. Inhibition of glucokinase translocation by AMP-activated protein kinase is associated with phosphorylation of both GKRP and 6-phosphofructo-2-kinase/fructose-2,6-bisphosphatase (2008), Am. J. Physiol. Regul. Integr. Comp. Physiol., 294, R766-R774.
[Borger 2008] Borger, D.R.; Gavrilescu, L.C.; Bucur, M.C.; Ivan, M.; Decaprio, J.A. AMP-activated protein kinase is essential for survival in chronic hypoxia (2008), Biochem. Biophys. Res. Commun., 370, 230-234.
[Garcia-Villafranca 2008] Garcia-Villafranca, J.; Guillen, A.; Castro, J. Ethanol consumption impairs regulation of fatty acid metabolism by decreasing the activity of AMP-activated protein kinase in rat liver (2008), Biochimie, 90, 460-466.
[Kim 2008] Kim, S.J.; Jung, J.Y.; Kim, H.W.; Park, T. Anti-obesity effects of Juniperus chinensis extract are associated with increased AMP-activated protein kinase expression and phosphorylation in the visceral adipose tissue of rats (2008), Biol. Pharm. Bull., 31, 1415-1421.
[Gybina 2008] Gybina, A.A.; Prohaska, J.R. Copper deficiency results in AMP-activated protein kinase activation and acetyl-CoA carboxylase phosphorylation in rat cerebellum (2008), Brain Res., 1204, 69-76.
[Witczak 2008] Witczak, C.A.; Sharoff, C.G.; Goodyear, L.J. AMP-activated protein kinase in skeletal muscle: from structure and localization to its role as a master regulator of cellular metabolism (2008), Cell. Mol. Life Sci., 65, 3737-3755.
[McCrimmon 2008] McCrimmon, R.J.; Shaw, M.; Fan, X.; Cheng, H.; Ding, Y.; Vella, M.C.; Zhou, L.; McNay, E.C.; Sherwin, R.S. Key role for AMP-activated protein kinase in the ventromedial hypothalamus in regulating counterregulatory hormone responses to acute hypoglycemia (2008), Diabetes, 57, 444-450.
[Robertson 2008] Robertson, T.P.; Mustard, K.J.; Lewis, T.H.; Clark, J.H.; Wyatt, C.N.; Blanco, E.A.; Peers, C.; Hardie, D.G.; Evans, A.M. AMP-activated protein kinase and hypoxic pulmonary vasoconstriction (2008), Eur. J. Pharmacol., 595, 39-43.
[Christ-Crain 2008] Christ-Crain, M.; Kola, B.; Lolli, F.; Fekete, C.; Seboek, D.; Wittmann, G.; Feltrin, D.; Igreja, S.C.; Ajodha, S.; Harvey-White, J.; Kunos, G.; Mueller, B.; Pralong, F.; Aubert, G.; Arnaldi, G.; Giacchetti, G.; Boscaro, M.; Grossman, A.B.; Korbonits, M. AMP-activated protein kinase mediates glucocorticoid-induced metabolic changes: a novel mechanism in Cushings syndrome (2008), FASEB J., 22, 1672-1683.
[Summermatter 2008] Summermatter, S.; Mainieri, D.; Russell, A.P.; Seydoux, J.; Montani, J.P.; Buchala, A.; Solinas, G.; Dulloo, A.G. Thrifty metabolism that favors fat storage after caloric restriction: a role for skeletal muscle phosphatidylinositol-3-kinase activity and AMP-activated protein kinase (2008), FASEB J., 22, 774-785.
[Hardie 2008] Hardie, D.G. Role of AMP-activated protein kinase in the metabolic syndrome and in heart disease (2008), FEBS Lett., 582, 81-89.
[Ronnett 2008] Ronnett, G.V.; Aja, S. AMP-activated protein kinase in the brain (2008), Int. J. Obes., 32, S42-S48.
[Riek 2008] Riek, U.; Scholz, R.; Konarev, P.; Rufer, A.; Suter, M.; Nazabal, A.; Ringler, P.; Chami, M.; Mueller, S.A.; Neumann, D.; Forstner, M.; Hennig, M.; Zenobi, R.; Engel, A.; Svergun, D.; Schlattner, U.; Wallimann, T. Structural properties of AMP-activated protein kinase: dimerization, molecular shape, and changes upon ligand binding (2008), J. Biol. Chem., 283, 18331-18343.
[Iseli 2008] Iseli, T.J.; Oakhill, J.S.; Bailey, M.F.; Wee, S.; Walter, M.; van Denderen, B.J.; Castelli, L.A.; Katsis, F.; Witters, L.A.; Stapleton, D.; Macaulay, S.L.; Michell, B.J.; Kemp, B.E. AMP-activated protein kinase subunit interactions: beta1:gamma1 association requires beta1 Thr-263 and Tyr-267 (2008), J. Biol. Chem., 283, 4799-4807.
[Vadasz 2008] Vadasz, I.; Dada, L.A.; Briva, A.; Trejo, H.E.; Welch, L.C.; Chen, J.; Toth, P.T.; Lecuona, E.; Witters, L.A.; Schumacker, P.T.; Chandel, N.S.; Seeger, W.; Sznajder, J.I. AMP-activated protein kinase regulates CO2-induced alveolar epithelial dysfunction in rats and human cells by promoting Na,K-ATPase endocytosis (2008), J. Clin. Invest., 118, 752-762.
[Hegarty 2009] Hegarty, B.D.; Turner, N.; Cooney, G.J.; Kraegen, E.W. Insulin resistance and fuel homeostasis: the role of AMP-activated protein kinase (2009), Acta Physiol. (Oxf.), 196, 129-145.
[Oakhill 2009] Oakhill, J.S.; Scott, J.W.; Kemp, B.E. Structure and function of AMP-activated protein kinase (2009), Acta Physiol. (Oxf.), 196, 3-14.
[McBride 2009] McBride, A.; Hardie, D.G. AMP-activated protein kinase--a sensor of glycogen as well as AMP and ATP? (2009), Acta Physiol. (Oxf.), 196, 99-113.
[Zou 2008] Zou, M.H.; Wu, Y. AMP-activated protein kinase activation as a strategy for protecting vascular endothelial function (2008), Clin. Exp. Pharmacol. Physiol., 35, 535-545.
[Li 2010] Li, C.; Keaney, J.F. AMP-activated protein kinase: a stress-responsive kinase with implications for cardiovascular disease (2010), Curr. Opin. Pharmacol., 10, 111-115.
[Kelly 2009] Kelly, M.; Gauthier, M.S.; Saha, A.K.; Ruderman, N.B. Activation of AMP-activated protein kinase by interleukin-6 in rat skeletal muscle: association with changes in cAMP, energy state, and endogenous fuel mobilization (2009), Diabetes, 58, 1953-1960.
[Chan 2008] Chan, A.Y.; Dolinsky, V.W.; Soltys, C.L.; Viollet, B.; Baksh, S.; Light, P.E.; Dyck, J.R. Resveratrol inhibits cardiac hypertrophy via AMP-activated protein kinase and Akt (2008), J. Biol. Chem., 283, 24194-24201.
[Meares 2010] Meares, G.P.; Hughes, K.J.; Jaimes, K.F.; Salvatori, A.S.; Rhodes, C.J.; Corbett, J.A. AMP-activated protein kinase attenuates nitric oxide-induced beta-cell death (2010), J. Biol. Chem., 285, 3191-3200.
[Bendayan 2009] Bendayan, M.; Londono, I.; Kemp, B.E.; Hardie, G.D.; Ruderman, N.; Prentki, M. Association of AMP-activated protein kinase subunits with glycogen particles as revealed in situ by immunoelectron microscopy (2009), J. Histochem. Cytochem., 57, 963-971.
[Kola 2008] Kola, B. Role of AMP-activated protein kinase in the control of appetite (2008), J. Neuroendocrinol., 20, 942-951.
[Chen 2009] Chen, L.; Jiao, Z.H.; Zheng, L.S.; Zhang, Y.Y.; Xie, S.T.; Wang, Z.X.; Wu, J.W. Structural insight into the autoinhibition mechanism of AMP-activated protein kinase (2009), Nature, 459, 1146-1149.
[Spasic 2009] Spasic, M.R.; Callaerts, P.; Norga, K.K. AMP-activated protein kinase (AMPK) molecular crossroad for metabolic control and survival of neurons (2009), Neuroscientist, 15, 309-316.
[Mobbs 2015] Mobbs, J.I.; Koay, A.; Di Paolo, A.; Bieri, M.; Petrie, E.J.; Gorman, M.A.; Doughty, L.; Parker, M.W.; Stapleton, D.I.; Griffin, M.D.; Gooley, P.R. Determinants of oligosaccharide specificity of the carbohydrate-binding modules of AMP-activated protein kinase (2015), Biochem. J., 468, 245-257.
[Gao 2019] Gao, F.; Qian, Y.J.; Chen, F.H.; Zhu, H.B. Comparative analysis of stimulation and binding characteristics of adenosine analogs to AMP-activated protein kinase (2019), J. Asian Nat. Prod. Res., 21, 916-927 .
[Moral-Sanz 2016] Moral-Sanz, J.; Mahmoud, A.; Ross, F.; Eldstrom, J.; Fedida, D.; Hardie, D.; Evans, A. AMP-activated protein kinase inhibits Kv1.5 channel currents of pulmonary arterial myocytes in response to hypoxia and inhibition of mitochondrial oxidative phosphorylation (2016), J. Physiol., 594, 4901-4915 .
[Hermann 2018] Hermann, R.; Mestre Cordero, V.; Fernandez Pazos, M.; Reznik, F.; Velez, D.; Savino, E.; Marina Prendes, M.; Varela, A. Differential effects of AMP-activated protein kinase in isolated rat atria subjected to simulated ischemia-reperfusion depending on the energetic substrates available (2018), Pflugers Arch., 470, 367-383 .